# Casp2 (caspase 2)

Organism: Mus musculus
Source: PhosphoSitePlus regulatory sites

Modified sites with a known effect (1):
- S384 phosphorylation: MRNTKRGsWYIEALT | domain Peptidase_C14 | function: enzymatic activity, inhibited | process: cell cycle regulation; apoptosis, inhibited | PMID 32811973

Protein type: Apoptosis; EC 3.4.22.55; Protease
UniProt: P29594
